YDL009C (SGD:S000002167)
GO-CAM causal activity model. Organism: Saccharomyces cerevisiae S288C.

Annotated activities:
- YDL009C has no recorded molecular function [no data found: GO_REF:0000015]
- YDL009C has no recorded biological process [no data found: GO_REF:0000015]
Other statements:
- YDL009C (located in cytosol) [high throughput direct assay: PMID 26928762]